MNXR146495: Sucrose exchange

Reaction: sucrose (MNXM1104180) [side 1] = sucrose (MNXM1104180) [side 2]
Mass and charge balanced. Transport between compartments.

The same reaction in each source database:
- BiGG EX_sucr_e (Sucrose exchange): Sucrose C12H22O11 [model boundary] = Sucrose C12H22O11 [extracellular]
- BiGG SUCRtex (Sucrose transport transport via diffusion (extracellular to periplasm)): Sucrose C12H22O11 [periplasm] = Sucrose C12H22O11 [extracellular]
- BiGG SUCtpp (Sucrose transport via permease): Sucrose C12H22O11 [cytosol] = Sucrose C12H22O11 [periplasm]
- SABIO-RK 13123: Sucrose [inside] <=> Sucrose [outside]
- ModelSEED rxn09275 (sucrose transport transport via diffusion (extracellular to periplasm); SUCRtex; TRANS-RXNBWI-115454.ce; sucrose transport transport via diffusion): Sucrose [inside] = Sucrose [outside]
- ModelSEED rxn28594 (TRANS-RXNBWI-115454.ce; sucrose transport transport via diffusion): Sucrose [outside] = Sucrose [inside]
- ModelSEED rxn31186 (R_TCV4; TRANS-RXNBWI-115454.ce; sucrose transport transport via diffusion): Sucrose [inside] = Sucrose [outside]
- ModelSEED rxn33423 (TRANS-RXNBWI-115454.ce; TR_met1131_c_p; sucrose transport transport via diffusion): Sucrose [inside] = Sucrose [outside]
- VMH SUCRtex: Sucrose [extracellular] => Sucrose [periplasm]
